Naphazoline
Bos taurus, Comparative Toxicogenomics Database, MeSH D009278

Naphazoline binds to protein:
- ALB (PMID 22995546)
